MNXR193895: reaction in the MetaNetX namespace

Reaction: (R)-dihydroformononetin (MNXM1132905) + NADP(+) (MNXM5) = formononetin (MNXM1232) + 2 H(+) (MNXM1) + NADPH (MNXM738702)
Mass and charge balanced.
Compounds:
- (R)-dihydroformononetin (MNXM1132905; metacycM:CPD-24421), C16H14O4, charge 0, SMILES COC1=CC=C([C@@H]2COC3=CC(O)=CC=C3C2=O)C=C1
- NADP(+) (MNXM5; chebi:58349), C21H25N7O17P3, charge -3, SMILES NC(=O)C1=CC=C[N+]([C@@H]2O[C@H](COP(=O)([O-])OP(=O)([O-])OC[C@H]3O[C@@H](N4C=NC5=C4N=CN=C5N)[C@H](OP(=O)([O-])[O-])[C@@H]3O)[C@@H](O)[C@H]2O)=C1
- formononetin (MNXM1232; chebi:77688), C16H11O4, charge -1, SMILES COC1=CC=C(C2=COC3=CC([O-])=CC=C3C2=O)C=C1
- H(+) (MNXM1; mnx:PROTON), H, charge 1, SMILES [H+]
- NADPH (MNXM738702; chebi:57783), C21H26N7O17P3, charge -4, SMILES NC(=O)C1=CN([C@@H]2O[C@H](COP(=O)([O-])OP(=O)([O-])OC[C@H]3O[C@@H](N4C=NC5=C4N=CN=C5N)[C@H](OP(=O)([O-])[O-])[C@@H]3O)[C@@H](O)[C@H]2O)C=CC1
EC numbers: 1.3.1.M28

The same reaction in each source database:
- MetaCyc RXN-22413: (R)-dihydroformononetin + NADP+ <= formononetin + NADPH + H+
